Reaction: (6aS,11aS)-2-dimethylallyl-3,6a,9-trihydroxypterocarpan (MNXM1510) + H(+) (MNXM1) + O2 (MNXM735438) + NADPH (MNXM738702) = NADP(+) (MNXM5) + glyceollin III (MNXM737545) + 2 H2O (WATER)
Mass and charge balanced.
Compounds:
- (6aS,11aS)-2-dimethylallyl-3,6a,9-trihydroxypterocarpan (MNXM1510; chebi:50118), C20H20O5, charge 0, SMILES CC(C)=CCC1=CC2=C(C=C1O)OC[C@@]1(O)C3=C(C=C(O)C=C3)O[C@@H]21
- H(+) (MNXM1; mnx:PROTON), H, charge 1, SMILES [H+]
- O2 (MNXM735438; chebi:15379), O2, charge 0, SMILES O=O
- NADPH (MNXM738702; chebi:57783), C21H26N7O17P3, charge -4, SMILES NC(=O)C1=CN([C@@H]2O[C@H](COP(=O)([O-])OP(=O)([O-])OC[C@H]3O[C@@H](N4C=NC5=C4N=CN=C5N)[C@H](OP(=O)([O-])[O-])[C@@H]3O)[C@@H](O)[C@H]2O)C=CC1
- NADP(+) (MNXM5; chebi:58349), C21H25N7O17P3, charge -3, SMILES NC(=O)C1=CC=C[N+]([C@@H]2O[C@H](COP(=O)([O-])OP(=O)([O-])OC[C@H]3O[C@@H](N4C=NC5=C4N=CN=C5N)[C@H](OP(=O)([O-])[O-])[C@@H]3O)[C@@H](O)[C@H]2O)=C1
- glyceollin III (MNXM737545; chebi:52086), C20H18O5, charge 0, SMILES C=C(C)[C@@H]1CC2=CC3=C(C=C2O1)OC[C@@]1(O)C2=C(C=C(O)C=C2)O[C@@H]31
- H2O (WATER; mnx:WATER), H2O, charge 0, SMILES [H]O[H]

The same reaction in each source database:
- ModelSEED: NADPH + O2 + H+ + Glyceocarpin = 2 H2O + NADP + Glyceollin III

Names: 2-dimethylallyl-(6aS,11aS)-3,6a,9-trihydroxypterocarpan,NADPH:oxygen oxidoreductase (cyclizing); 2-(or 4-)dimethylallyl-(6aS,11aS)-3,6a,9-trihydroxypterocarpan,NADPH:oxygen oxidoreductase (cyclizing); 2-dimethylallyl-(6aS,11aS)-3,6a,9-trihydroxypterocarpan,NADPH:oxygen; R07196; glyceollin synthase; oxidoreductase (cyclizing); RXN-4513.r
EC numbers: 1.14.13.85 (Transferred entry: 1.14.14.135)
Source identifiers: ModelSEED rxn04975, ModelSEED rxn23956
MetaNetX MNXR149788
